Pathway figure: Differentially expressed genes (DEGs) in the B-cell receptor signaling pathway
Paper: Differentially expressed genes and interacting pathways in bladder cancer revealed by bioinformatic analysis. YINZHOU SHEN, et al. Mol Med Rep. 2014 Oct;10(4):1746-1752. PMC4148370, Figure 2
Automatic matches of the figure's words to Homo sapiens gene names (unchecked): CD22, SYK, BCR, LYN, BLNK, BTK, DAO, CD81, CD19

Caption: Differentially expressed genes (DEGs) in the B-cell receptor signaling pathway. Pink boxes, DEGs; green, non differentially expressed genes. Source: Kyoto Encyclopedia of Genes and Genomes.
